# Fetal
Organism: Homo sapiens
Source: UniProt tissue, tissue

Members (125):
AKR1C2, AMER1, ARX, ASCL3, B4GALT1, BECN2, C1D, CBFA2T2, CD2AP, CDC42EP4, CHD7, CHL1, CHST15, CLEC4G, CLPB, CNR1, CTNNA2, CYP2W1, DEAF1, DGCR6L, DHFR, DNAJC28, DOK6, FAM50A, FMO1, FMO5, GALNT14, GATAD2A, GGT1, GGT2P, GK, GPAA1, GPRC5A, GRB10, HHIP, HTR3D, IL17RB, IL1RAPL2, IL27RA, IQCB1, IQCH, ITGA7, KCNJ8, KIRREL3, KLHL40, LAMA4, LY6G5C, MAGEL2, MN1, MUC3B
MYL11, NAP1L4, NCKAP5, NDP, NDST3, NEURL1B, NEXMIF, NFATC1, NHS, NIPBL, NLGN4Y, NOTCH3, NR5A2, NUCB1, NUP107, NUP133, P09565, PARD6G, PCYT1A, PDK3, PDZD4, PKD1L1, PKD2, PKHD1, POMK, POPDC1, PPM1D, PPP1R12B, PRCC, PSIP1, PTH2, PTPRT, RAB6C, RAI14, RBM24, RELN, RLF, ROR1, RRP1, S1PR4, SAV1, SCAPER, SCML1, SGPL1, SIPA1, SLC22A10, SLC22A12, SLC25A25, SLC30A9, SLC38A8
SNX14, SOCS3, SORCS1, SOX15, SPIC, SRGAP2C, SSTR4, SSTR5, ST8SIA3, ST8SIA5, STMN1, SYBU, SYT14, TARM1, TFE3, TIMM8A, TNNT3, TRIM21, VKORC1, WNT2, WNT7A, YPEL2, ZBTB21, ZC3H14, ZNF713